Colchicine
Carassius auratus, Comparative Toxicogenomics Database, MeSH D003078

Effects on cell and tissue processes:
- Colchicine results in decreased neuron projection development, in Retinal Neurons (PMID 37981056)
